microRNA: mmu-let-7g-5p
Species: Mus musculus
Database: miRTarBase
Content: experimentally tested microRNA to target interactions; genes are those of the organism named

Repressed targets with strong evidence (1):
- Ikbkb (inhibitor of kappaB kinase beta): Luciferase reporter assay, Western blotting, qRT-PCR (site GAUGUUUCAUGGUUUCUACCUCA); PMID 35468098

Weak evidence from HITS-CLIP, PMID 21258322 (9):
Ifnar1 Cts8 Armc2 Atp2b2 Nup214 Tnfrsf26 Apc2 Gnl3l Zfp444

Weak evidence from HITS-CLIP, PMID 23142080 (1):
Meis2

Weak evidence from HITS-CLIP, PMID 23597149 (3):
- Nf2 (neurofibromin 2)
- Mup17 (major urinary protein 17)
- Mup11 (major urinary protein 11)

Weak evidence from HITS-CLIP, PMID 25083871 (3):
Msi2 Fbxl14 Lins1
